an N-acylglycine (cpd39977) in ModelSEED biochemistry

formula C3H3NO3R, charge -1; SMILES *C(=O)NCC(=O)[O-]

ChEBI 57670

Formed in:
- Glycine + an acyl-CoA <=> CoA + H+ + an N-acylglycine (rxn49313)
Consumed in:
- O2 + 2 L-Ascorbate + an N-acylglycine <=> H2O + H+ + 2 Ascorbate radical + an N-acyl-(2S)-hydroxyglycine (rxn54640)